# KRAM_NECTARY_MMN/MLN_UP

Organism: Arabidopsis thaliana
Source: PlantGSEA

Up -regulated genes displaying differential expression between mature median and mature lateral nectaries-MMN/MLN (Table S10 PubmedID:19604393)

Genes (28):
- AT1G13930 (oleosin-B3-like protein)
- AT1G74820 (RmlC-like cupins superfamily protein)
- AT2G19970 (CAP (Cysteine-rich secretory proteins, Antigen 5, and Pathogenesis-related 1 protein) superfamily protein)
- AT3G17130 (Plant invertase/pectin methylesterase inhibitor superfamily protein)
- AT3G52470 (Late embryogenesis abundant (LEA) hydroxyproline-rich glycoprotein family)
- AT3G55290 (NAD(P)-binding Rossmann-fold superfamily protein)
- AT3G55310 (NAD(P)-binding Rossmann-fold superfamily protein)
- AT4G28140 (Integrase-type DNA-binding superfamily protein)
- AT4G33110 (S-adenosyl-L-methionine-dependent methyltransferases superfamily protein)
- AT4G33120 (S-adenosyl-L-methionine-dependent methyltransferases superfamily protein)
- AT5G14940 (Major facilitator superfamily protein)
- ATSBT5.2 (Subtilisin-like serine endopeptidase family protein)
- CES (basic helix-loop-helix (bHLH) DNA-binding superfamily protein)
- CPK29 (calcium-dependent protein kinase 29)
- GA20OX1 (2-oxoglutarate (2OG) and Fe(II)-dependent oxygenase superfamily protein)
- GAD (glutamate decarboxylase)
- GAD3 (glutamate decarboxylase 3)
- GAD4 (glutamate decarboxylase 4)
- GASA4 (GAST1 protein homolog 4)
- GLC (HXXXD-type acyl-transferase family protein)
- LEA7 (Late embryogenesis abundant protein (LEA) family protein)
- NADP-ME1 (NADP-malic enzyme 1)
- NGA1 (AP2/B3-like transcriptional factor family protein)
- OCT1 (organic cation/carnitine transporter1)
- PIP2B (plasma membrane intrinsic protein 2)
- RD28 (Aquaporin-like superfamily protein)
- SWEET1 (Nodulin MtN3 family protein)
- TIN1 (tunicamycin induced protein)

Collection: Literature
